Regulated operon: ysgA
Species: Bacillus subtilis 168
Database: DBTBS 4.1

Genes
Genes Synonyms Direction Genome position Function COG ID
ysgA
- 2930827..2931573 COG0566J

Operon evidence: Genome analysis
Reference: Wipat A, et al. (1996)

Promoters

No Data

Terminator

Terminator sequence Absolute position Position from stop codon Free energy [kcal/mol] Downstream of
CACAACTCGTCCCTTGTACAAGGGACGGGTTTTTTTTATTTTCC
     >>>>>>>>>>    <<<<<<<<<<
2930530..2930553
274..297
-17.8
ysgA
